Reaction: (2E)-2-methylbut-2-enoyl-CoA + 13-Hydroxylupanine = 13-(2-Methylcrotonoyl)oxylupanine + CoA
Mass and charge balanced.
Compounds:
- (2E)-2-methylbut-2-enoyl-CoA (MNXM1364002; chebi:57337), C26H38N7O17P3S, charge -4, SMILES C/C=C(\C)C(=O)SCCNC(=O)CCNC(=O)[C@H](O)C(C)(C)COP(=O)([O-])OP(=O)([O-])OC[C@H]1O[C@@H](N2C=NC3=C2N=CN=C3N)[C@H](O)[C@@H]1OP(=O)([O-])[O-]
- 13-Hydroxylupanine (MNXM1371286; keggC:C02621), C15H24N2O2, charge 0, SMILES O=C1CCC[C@@H]2[C@H]3C[C@@H](CN12)[C@@H]1C[C@@H](O)CCN1C3
- 13-(2-Methylcrotonoyl)oxylupanine (MNXM1371284; keggC:C04170), C20H30N2O3, charge 0, SMILES C/C=C(\C)C(=O)O[C@H]1CCN2C[C@@H]3C[C@@H](CN4C(=O)CCC[C@H]34)[C@@H]2C1
- CoA (MNXM727276; chebi:57287), C21H32N7O16P3S, charge -4, SMILES CC(C)(COP(=O)([O-])OP(=O)([O-])OC[C@H]1O[C@@H](N2C=NC3=C2N=CN=C3N)[C@H](O)[C@@H]1OP(=O)([O-])[O-])[C@@H](O)C(=O)NCCC(=O)NCCS

The same reaction in each source database:
- KEGG: 2-Methylbut-2-enoyl-CoA + 13-Hydroxylupanine <=> CoA + 13-(2-Methylcrotonoyl)oxylupanine

Names: (E)-2-methylcrotonoyl-CoA :13-hydroxylupinine O-2-methylcrotonoyltransferase; 13-hydroxylupanine O-tigloyltransferase
EC numbers: 2.3.1.93 (13-hydroxylupanine O-tigloyltransferase)
Source identifiers: KEGG R04205
MetaNetX MNXR195755
